EC 1.14.14.83: geraniol 8-hydroxylase (BRENDA) (part 2 of 2)
Reaction: geraniol + [reduced NADPH-hemoprotein reductase] + O2 = (6E)-8-hydroxygeraniol + [oxidized NADPH-hemoprotein reductase] + H2O

Protein in Panax ginseng: studied in [Balusamy 2017]
Natural substrates and products in Panax ginseng: geraniol + [reduced NADPH-hemoprotein reductase] + O2 -> 10-hydroxygeraniol + [oxidized NADPH-hemoprotein reductase] + H2O [Balusamy 2017]
Cofactors in Panax ginseng: cytochrome P450 (a cytochrome P450 monooxygenase) [Balusamy 2017]; NADPH [Balusamy 2017]
Function in Panax ginseng: metabolism (the enzyme is involved in the secoiridoid pathway and the biosynthesis of terpenoid indole alkaloid via strictosidine) [Balusamy 2017]; molecular docking is used for accurate prediction of protein-ligand interaction geometries at molecular level, molecular interaction studies, overview. Geraniol interacts with G10H residues Ala303 and Thr307 from the central helix I [Balusamy 2017]
Expression in Panax ginseng: tissue-specific expression pattern and expression of PgG10H in response to various biotic and abiotic stresses [Balusamy 2017]; up-regulated (the expression of PgG10H is differentially induced in ginseng, not only during Pseudomonas syringae infection and wounding but also after exposure to methyl jasmonate and salt stress) [Balusamy 2017]
Localisation in Panax ginseng: membrane (G10H is a transmembrane protein containing a transmembrane helix at the N-terminus) [Balusamy 2017]
Source tissue in Panax ginseng: flower (moderate enzyme expression level) [Balusamy 2017]; leaf (low enzyme expression level) [Balusamy 2017]; tissue-specific expression pattern and expression of PgG10H in response to various biotic and abiotic stresses [Balusamy 2017]; root (high enzyme expression level) [Balusamy 2017]; stem (moderate enzyme expression level) [Balusamy 2017]
Subunits in Panax ginseng: secondary structure and three-dimensional structure analysis, overview [Balusamy 2017]
Cloning in Panax ginseng: gene G10H, DNA and amino acid sequence determination and analysis, phylogenetic analysis and tree, quantitative RT-PCR enzyme expression analysis. Recombinant overexpression of the ginseng geraniol 10-hydroxylase P450 gene in Arabidopsis thaliana ecotype CS60000, from vector pCAMBIA1390 under control of promoter CaMV 35S, causes terpenoid indole alkaloid dihydrositsirikine production and also confers enhanced resistance to Pseudomonas syringae pv. tomato DC3000 [Balusamy 2017]
Names used in Panax ginseng: G10H [Balusamy 2017]; geraniol 10-hydroxylase [Balusamy 2017]; PgCYP76C9 [Balusamy 2017]; PgG10H [Balusamy 2017]

Protein in Nepeta racemosa: studied in [Hallahan 1995]
Natural substrates and products in Nepeta racemosa: (R,S)-citronellol + [reduced NADPH-hemoprotein reductase] + O2 -> (6E)-8-hydroxycitronellol + [oxidized NADPH-hemoprotein reductase] + H2O [Hallahan 1995]; cis-nerol + [reduced NADPH-hemoprotein reductase] + O2 -> (6E)-8-hydroxynerol + [oxidized NADPH-hemoprotein reductase] + H2O [Hallahan 1995]; geraniol + [reduced NADPH-hemoprotein reductase] + O2 -> (6E)-8-hydroxygeraniol + [oxidized NADPH-hemoprotein reductase] + H2O [Hallahan 1995]
Substrates and products in Nepeta racemosa: (R,S)-citronellol + [reduced NADPH-hemoprotein reductase] + O2 -> (6E)-8-hydroxycitronellol + [oxidized NADPH-hemoprotein reductase] + H2O (product: GC-MS product analysis) [Hallahan 1995]; cis-nerol + [reduced NADPH-hemoprotein reductase] + O2 -> (6E)-8-hydroxynerol + [oxidized NADPH-hemoprotein reductase] + H2O (product: GC-MS product analysis) [Hallahan 1995]; geraniol + [reduced NADPH-hemoprotein reductase] + O2 -> (6E)-8-hydroxygeraniol + [oxidized NADPH-hemoprotein reductase] + H2O (product: GC-MS product analysis) [Hallahan 1995]
Cofactors in Nepeta racemosa: cytochrome P450 [Hallahan 1995]
Function in Nepeta racemosa: evolution (the enzyme is a cyt P450 monoterpene hydroxylase and belongs to the cytochrome-P450 monooxygenase family) [Hallahan 1995]; metabolism (the enzyme is involved in the biosynthesis of iridiod monoterpenoids) [Hallahan 1995]; physiological function (the enzyme is involved in the biosynthesis of iridiod monoterpenoids, which are important in plant defense systems against herbivores) [Hallahan 1995]
Localisation in Nepeta racemosa: membrane [Hallahan 1995]; microsome [Hallahan 1995]
Source tissue in Nepeta racemosa: leaf [Hallahan 1995]; seedling (etiolated) [Hallahan 1995]
Names used in Nepeta racemosa: G10H [Hallahan 1995]; geraniol 10-hydroxylase [Hallahan 1995]

Protein in Tabernaemontana divaricata: studied in [Meijer 1993]
Natural substrates and products in Tabernaemontana divaricata: geraniol + [reduced NADPH-hemoprotein reductase] + O2 -> 10-hydroxygeraniol + [oxidized NADPH-hemoprotein reductase] + H2O [Meijer 1993]; nerol + [reduced NADPH-hemoprotein reductase] + O2 -> 10-hydroxynerol + [oxidized NADPH-hemoprotein reductase] + H2O (cis-isomer of geraniol) [Meijer 1993]
Cofactors in Tabernaemontana divaricata: cytochrome P450 [Meijer 1993]; FAD [Meijer 1993]
Function in Tabernaemontana divaricata: geraniol 10-hydroxylase is a cytochrome P450 monooxygenase [Meijer 1993]
Localisation in Tabernaemontana divaricata: membrane [Meijer 1993]
Source tissue in Tabernaemontana divaricata: cell suspension culture (during the first week of growth, no activity in the stationary growth phase) [Meijer 1993]
pH optimum in Tabernaemontana divaricata: 7.6 (assay at) [Meijer 1993]
Names used in Tabernaemontana divaricata: G10H [Meijer 1993]; monoterpene hydroxylase [Meijer 1993]

Protein in Nothapodytes nimmoniana: studied in [Rather 2018]
Function in Nothapodytes nimmoniana: physiological function (downregulation of CYP76B6 results in reduction of mRNA transcript levels as well as camptothecin content in comparison to control. Overexpression of CYP76B6 in leaf leads to significantly higher content of camptothecin) [Rather 2018]
Expression in Nothapodytes nimmoniana: up-regulated (expression is induced by camptothecin) [Rather 2018]
Subunits in Nothapodytes nimmoniana: x * 55950, calculated from sequence [Rather 2018]
pI in Nothapodytes nimmoniana: 9 (calculated from sequence) [Rather 2018]
Crystal structure in Nothapodytes nimmoniana: homology modeling of structure, residues Asp305, Thr306, Phe434, and Cys441 form the catalytic site [Rather 2018]
Cloning in Nothapodytes nimmoniana: expression in Nothapodytes nimmoniana leaf [Rather 2018]
Names used in Nothapodytes nimmoniana: CYP76B6 [Rather 2018]

Protein in Croton stellatopilosus Ohba: A0A0A7DLM4 [Sintupachee 2015]
Natural substrates and products in Croton stellatopilosus Ohba: geranylgeraniol + [reduced NADPH-hemoprotein reductase] + O2 -> 18-hydroxygeranylgeraniol + [oxidized NADPH-hemoprotein reductase] + H2O [Sintupachee 2015]
Substrates and products in Croton stellatopilosus Ohba: farnesol + [reduced NADPH-hemoprotein reductase] + O2 -> 12-hydroxyfarnesol + [oxidized NADPH-hemoprotein reductase] + H2O [Sintupachee 2015]; geraniol + [reduced NADPH-hemoprotein reductase] + O2 -> (6E)-8-hydroxygeraniol + [oxidized NADPH-hemoprotein reductase] + H2O [Sintupachee 2015]; geranylgeraniol + [reduced NADPH-hemoprotein reductase] + O2 -> 16-hydroxygeranylgeraniol + [oxidized NADPH-hemoprotein reductase] + H2O [Sintupachee 2015]

Protein in Vitis vinifera x Vitis riparia / Vitis vinifera x Vitis vinifera: studied in [Battilana 2009]
Function in Vitis vinifera x Vitis riparia / Vitis vinifera x Vitis vinifera: physiological function (involved in terpenoid metabolism) [Battilana 2009]
Names used in Vitis vinifera x Vitis riparia / Vitis vinifera x Vitis vinifera: G10H [Battilana 2009]; geraniol 10-hydroxylase [Battilana 2009]

Protein in Cornus officinalis: studied in [Bai 2018]
Source tissue in Cornus officinalis: fruit (expression of G10H is almost undetectable in fruits from May to July, it increases more than 500 times in August and then decreases rapidly in September) [Bai 2018]; leaf (expression of G10H in leaves maintains a low level during each growing stage) [Bai 2018]
Names used in Cornus officinalis: G10H [Bai 2018]

Names used in unnamed organism: 10-hydroxygeraniol oxidoreductase [Campbell 2016]; Cr10HGO [Campbell 2016]

Protein in no activity in Tabernaemontana pandacaqui: studied in [Meijer 1993]

References:
[Battilana 2009] Battilana, J.; Costantini, L.; Emanuelli, F.; Sevini, F.; Segala, C.; Moser, S.; Velasco, R.; Versini, G.; Stella Grando, M. The 1-deoxy-D: -xylulose 5-phosphate synthase gene co-localizes with a major QTL affecting monoterpene content in grapevine (2009), Theor. Appl. Genet., 118, 653-669.
[Meijer 1993] Meijer, A.H.; De Waal, A.; Verpoorte, R. Purification of the cytochrome P-450 enzyme geraniol 10-hydroxylase from cell cultures of Catharanthus roseus (1993), J. Chromatogr. A, 635, 237-249.
[Hallahan 1995] Hallahan, D.; West, J. Cytochrome P-450 in plant/insect interactions: geraniol 10-hydroxylase and the biosynthesis of iridoid monoterpenoids (1995), Drug Metabol. Drug Interact., 12, 369-382.
[Sintupachee 2015] Sintupachee, S.; Promden, W.; Ngamrojanavanich, N.; Sitthithaworn, W.; De-Eknamkul, W. Functional expression of a putative geraniol 8-hydroxylase by reconstitution of bacterially expressed plant CYP76F45 and NADPH-cytochrome P450 reductase CPR I from Croton stellatopilosus Ohba (2015), Phytochemistry, 118, 204-215 .
[Campbell 2016] Campbell, A.; Bauchart, P.; Gold, N.D.; Zhu, Y.; De Luca, V.; Martin, V.J. Engineering of a nepetalactol-producing platform strain of Saccharomyces cerevisiae for the production of plant seco-iridoids (2016), ACS Synth. Biol., 5, 405-414 .
[Balusamy 2017] Balusamy, S.; Rahimi, S.; Cho, Y.; Senthil, K.; Yang, D. Overexpression of geraniol 10-hydroxylase from Panax ginseng conferred enhanced resistance to Pseudomonas syringae in Arabidopsis (2017), Plant Growth Regul., 81, 305-316 .
[Rather 2018] Rather, G.; Sharma, A.; Pandith, S.; Kaul, V.; Nandi, U.; Misra, P.; Lattoo, S. De novo transcriptome analyses reveals putative pathway genes involved in biosynthesis and regulation of camptothecin in Nothapodytes nimmoniana (Graham) Mabb (2018), Plant Mol. Biol., 96, 197-215 .
[Bai 2018] Bai, C.; Wu, Y.; Cao, B.; Xu, J.; Li, G. De novo transcriptome assembly based on RNA-seq and dynamic expression of key enzyme genes in loganin biosynthetic pathway of Cornus officinalis (2018), Tree Genet. Genomes, 14, 57 .